ZDB-PUB-190719-15
GO-CAM causal activity model. Organism: Danio rerio.

Activities:
1. activity of map3k5 [PMID 31314784]
   is causally upstream of or within defense response to bacterium [PMID 31314784]

Gene products: map3k5